Pathway figure: Basket cell dichotomy in microcircuit function
Paper: Basket cell dichotomy in microcircuit function. Caren Armstrong, et al. J Physiol. 2012 Feb 15;590(Pt 4):683-694. PMC3381302, F2

Caption: A, CCK signalling through the CCK2 receptor exerts opposing effects on PV and CCK basket cells, as described in B and C, with the net effect on PV BCs being depolarization and firing, and the net effect on CCK BCs being a suppression of GABA release. B, in PV BCs, CCK2 receptors couple to an unusual, pertussis toxin-sensitive pathway utilising a Gi/o-coupled mechanism involving cyclic ADP ribose, ryanodine receptors on intracellular calcium stores, and ultimately activating a non-selective cationic conductance through TRP channels. C, in pyramidal cells, CCK2 receptors signal through the more canonical Gq–PLC pathway in which PLCβ produces diacylglycerol (DAG) which is converted by DAG lipase to endocannabinoids that can travel in a retrograde fashion to cannabinoid type 1 (CB1) receptors on presynaptic CCK basket cell terminals, decreasing GABA release. Adapted by permission from Journal of Neuroscience; Lee SY, Földy C, Szabadics J & Soltesz I (2011). Cell-type-specific CCK2 receptor signalling underlies the cholecystokinin-mediated selective excitation of hippocampal parvalbumin-positive fast-spiking basket cells. J Neurosci31,10993–11002, copyright 2011.
